One subsystem of OptFlux repository model iNJ661m, a genome-scale metabolic model of Mycobacterium tuberculosis H37Rv: 37 reactions and 35 genes.

1. phosphoacetylglucosamine mutase, EC 5.4.2.3
   N-Acetyl-D-glucosamine-6-phosphate <-> N-Acetyl-D-glucosamine-1-phosphate  (cytoplasm)
   Genes: mrsA [Rv3441c]

2. UDP N acetylglucosamine diphosphorylase, EC 2.7.7.23
   N-Acetyl-D-glucosamine-1-phosphate + H + UTP -> Diphosphate + UDP-N-acetyl-D-glucosamine  (cytoplasm)
   Genes: glmU [Rv1018c]

3. UDP N acetylglucosamine 1 carboxyvinyltransferase, EC 2.5.1.7
   Phosphoenolpyruvate + UDP-N-acetyl-D-glucosamine -> Phosphate + UDP-N-acetyl-3-O-1-carboxyvinyl-D-glucosamine  (cytoplasm)
   Genes: murA [Rv1315]

4. UDP N acetylenolpyruvoylglucosamine reductase, EC 1.3.1.98
   H + Nicotinamide-adenine-dinucleotide-phosphate-reduced + UDP-N-acetyl-3-O-1-carboxyvinyl-D-glucosamine -> Nicotinamide-adenine-dinucleotide-phosphate + UDP-N-acetylmuramate  (cytoplasm)
   Genes: murB [Rv0482]

5. N acetylglucosamine 6 phosphate deacetylase, EC 3.5.1.25
   N-Acetyl-D-glucosamine-6-phosphate + H2O -> Acetate + D-Glucosamine-6-phosphate  (cytoplasm)
   Genes: nagA [Rv3332]

6. arabinose isomerase
   D-Arabinose <-> D-Ribulose  (cytoplasm)

7. D ribulokinase reversible, EC 2.7.1.16, 2.7.1.47
   ATP + D-Ribulose <-> ADP + H + D-Ribulose-5-phosphate  (cytoplasm)

8. L arabinose isomerase, EC 5.3.1.4, 5.3.1.5
   L-Arabinose <-> L-Ribulose  (cytoplasm)

9. L ribulokinase L ribulose  reversible
   ATP + L-Ribulose <-> ADP + H + L-Ribulose-5-phosphate  (cytoplasm)

10. 2 deoxy D gluconate 3 dehydrogenase, EC 1.1.1.125
   2-Deoxy-D-gluconate + Nicotinamide-adenine-dinucleotide -> 3-Dehydro-2-deoxy-D-gluconate + H + Nicotinamide-adenine-dinucleotide-reduced  (cytoplasm)
   Genes: Rv1928c or Rv1714

11. L fuculose 1 phosphate aldolase, EC 4.1.2.17
   L-Fuculose-1-phosphate <-> Dihydroxyacetone-phosphate + L-Lactaldehyde  (cytoplasm)
   Genes: fucA [Rv0727c]

12. glycogen phosphorylase
   Glycogen + Phosphate -> D-Glucose-1-phosphate  (cytoplasm)
   Genes: glgP [Rv1328]

13. UTP glucose 1 phosphate uridylyltransferase irreversible, EC 2.7.7.64, 2.7.7.9
   D-Glucose-1-phosphate + H + UTP -> Diphosphate + UDPglucose  (cytoplasm)
   Genes: galU [Rv0993]

14. glucose 1 phosphate adenylyltransferase, EC 2.7.7.27
   ATP + D-Glucose-1-phosphate + H -> ADPglucose + Diphosphate  (cytoplasm)
   Genes: glgC [Rv1213]

15. glycerol kinase, EC 2.7.1.30
   ATP + Glycerol -> ADP + Glycerol-3-phosphate + H  (cytoplasm)
   Genes: glpK [Rv3696c]

16. b galactosidase, EC 3.2.1.108, 3.2.1.23
   H2O + Lactose -> D-Galactose + D-Glucose  (cytoplasm)

17. galactokinase, EC 2.7.1.6
   ATP + D-Galactose <-> ADP + alpha-D-Galactose-1-phosphate + H  (cytoplasm)
   Genes: galK [Rv0620]

18. mannose 1 phosphate guanylyltransferase, EC 2.7.7.13
   GTP + H + D-Mannose-1-phosphate -> GDP-D-mannose + Diphosphate  (cytoplasm)
   Genes: manB [Rv3264c]

19. GDP D mannose dehydratase, EC 4.2.1.47
   GDP-D-mannose -> GDP-4-dehydro-6-deoxy-D-mannose + H2O  (cytoplasm)
   Genes: gca [Rv0112] or gmdA [Rv1511]

20. GDP L fucose synthase, EC 1.1.1.271
   GDP-4-dehydro-6-deoxy-D-mannose + H + Nicotinamide-adenine-dinucleotide-phosphate-reduced -> GDP-L-fucose + Nicotinamide-adenine-dinucleotide-phosphate  (cytoplasm)
   Genes: epiA [Rv1512]

21. mannose 1 phosphate guanylyltransferase GDP, EC 2.7.7.22
   GDP + H + D-Mannose-1-phosphate -> GDP-D-mannose + Phosphate  (cytoplasm)
   Genes: manB [Rv3264c]

22. maltooligosyltrehalose synthase
   Maltoheptaose -> maltooligosyltrehalose  (cytoplasm)
   Genes: treY [Rv1563c]

23. maltooligosyltrehalose trehalohydrolase
   H2O + maltooligosyltrehalose -> Maltopentaose + Trehalose  (cytoplasm)
   Genes: treZ [Rv1562c]

24. maltose trehalose isomerase, EC 5.4.99.16
   Trehalose <-> Maltose  (cytoplasm)
   Genes: treS [Rv0126]

25. alpha glucosidase, EC 3.2.1.20
   H2O + Maltose -> 2 D-Glucose  (cytoplasm)
   Genes: aglA [Rv2471]

26. phosphomannomutase, EC 5.4.2.8
   D-Mannose-1-phosphate <-> D-Mannose-6-phosphate  (cytoplasm)
   Genes: pmmA [Rv3257c] or mrsA [Rv3441c] or pmmB [Rv3308]

27. mannose 6 phosphate isomerase, EC 5.3.1.8
   D-Mannose-6-phosphate <-> D-Fructose-6-phosphate  (cytoplasm)
   Genes: manA [Rv3255c]

28. mannose 6 phosphate phosphatase
   H2O + D-Mannose-6-phosphate -> D-Mannose + Phosphate  (cytoplasm)
   Genes: Rv1692

29. thiazole phosphate synthesis
   ATP + L-Cysteine + 1-deoxy-D-xylulose-5-phosphate + L-Tyrosine -> 4-Hydroxy-benzyl-alcohol + 4-Methyl-5-2-phosphoethyl-thiazole + L-Alanine + AMP + CO2 + H2O + H + Diphosphate  (cytoplasm)
   Genes: thiG [Rv0417]

30. thiazole synthesis from xylulose
   L-Cysteine + 1-deoxy-D-xylulose + L-Tyrosine -> 4-Hydroxy-benzyl-alcohol + 4-Methyl-5-2-hydroxyethyl-thiazole + CO2 + H2O + H + Ammonium + Pyruvate  (cytoplasm)
   Genes: thiG [Rv0417]

31. xylulokinase, EC 2.7.1.17
   ATP + D-Xylulose -> ADP + H + D-Xylulose-5-phosphate  (cytoplasm)
   Genes: xylB [Rv0729]

32. acetyl CoA synthase propionate, EC 6.2.1.17
   ATP + Coenzyme-A + Propionate-n-C30 -> AMP + Propanoyl-CoA + Diphosphate  (cytoplasm)
   Genes: acs [Rv3667]

33. Propionyl CoA carboxylase, EC 6.4.1.3
   ATP + Bicarbonate + Propanoyl-CoA -> ADP + H + S-Methylmalonyl-CoA + Phosphate  (cytoplasm)
   Genes: (accA2 [Rv0973c] and accD2 [Rv0974c]) or (accA2 [Rv0973c] and accD1 [Rv2502c]) or (accD6 [Rv2247] and accA1 [Rv2501c]) or (accD2 [Rv0974c] and accA3 [Rv3285])

34. glucosamine 1 phosphate N acetyltransferase, EC 2.3.1.157, 2.3.1.4
   Acetyl-CoA + D-Glucosamine-1-phosphate -> N-Acetyl-D-glucosamine-1-phosphate + Coenzyme-A + H  (cytoplasm)
   Genes: glmU [Rv1018c]

35. methylmalonate semialdehyde dehydrogenase, EC 1.2.1.27
   2-Methyl-3-oxopropanoate + Coenzyme-A + Nicotinamide-adenine-dinucleotide -> CO2 + Nicotinamide-adenine-dinucleotide-reduced + Propanoyl-CoA  (cytoplasm)
   Genes: mmsA [Rv0753c]

36. methylmalonate semialdehyde dehydrogenase propanol, EC 1.2.1.87
   Coenzyme-A + Nicotinamide-adenine-dinucleotide + Propanal -> H + Nicotinamide-adenine-dinucleotide-reduced + Propanoyl-CoA  (cytoplasm)
   Genes: mmsA [Rv0753c]

37. methylmalonate semialdehyde dehydrogenase malonic semialdehyde, EC 1.2.1, 1.2.1.18, 1.2.1.27
   Coenzyme-A + Malonate-semialdehyde + Nicotinamide-adenine-dinucleotide -> Acetyl-CoA + CO2 + Nicotinamide-adenine-dinucleotide-reduced  (cytoplasm)
   Genes: mmsA [Rv0753c]

Genes: mrsA, acs, nagA, Rv1928c, Rv1714, fucA, glmU, galK, galU, epiA, glgP, glgC, glpK, gca, gmdA, aglA, manB, manA, mmsA, Rv1692, treZ, treY, treS, pmmA, pmmB, accA2, accD2, accD1, accD6, accA1, accA3, thiG, murA, murB, xylB

Subsystem: Sugar Metabolism